Possible Homo sapiens genes, matched automatically to the figure's text: BGLAP, POMC, PRL, PGR, RELA, TSG101, NCOA3, STAT3, BAG1, NCOA2, SRA1, AGT, CD163, SUMO1, TBP, ADRB2, SLPI, AR

Caption: GR signaling pathway. Red indicates genes of interest with DNA variants observed in young DOR patients
Paper: Forecasting early onset diminished ovarian reserve for young reproductive age women. Blair R. McCallie, et al. J Assist Reprod Genet. 2021 Jul;38(7):1853-1860. PMC8324723, F1
Pathway figure: Forecasting early onset diminished ovarian reserve for young reproductive age women
